Pathway figure: (Pro)renin Receptor Triggers Distinct Angiotensin II-Independent Extracellular Matrix Remodeling and Deterioration of Cardiac Function
Paper: (Pro)renin Receptor Triggers Distinct Angiotensin II-Independent Extracellular Matrix Remodeling and Deterioration of Cardiac Function. Anne-Mari Moilanen, et al. PLoS One. 2012;7(7):e41404. PMC3402428, F16

Caption: Our results indicate that (P)RR gene delivery induced the phosphorylation of ERK1/2 and p38 MAPK/HSP27 pathways, and had deleterious effects on cardiac function and structure. Furthermore, local (P)RR plays an important role in the regulation of myocardial fibrosis, contractility and angiogenesis via Ang II-independent pathway, and apoptosis and cardiac hypertrophic response via Ang II-dependent pathway.
